ModelSEED model template for microbial. Each reaction is followed by the functional roles that bring it into a model.

ATP + 4-Amino-5-phosphomethyl-2-methylpyrimidine <=> ADP + 4-Amino-2-methyl-5-diphosphomethylpyrimidine (rxn03108; conditional)
  requires: Hydroxymethylpyrimidine phosphate kinase ThiD (EC 2.7.4.7) OR phosphomethylpyrimidine kinase (EC 2.7.4.7)
ATP + Toxopyrimidine <=> ADP + H+ + 4-Amino-5-phosphomethyl-2-methylpyrimidine (rxn02484; conditional)
  requires: Hydroxymethylpyrimidine phosphate kinase ThiD (EC 2.7.4.7)
L-Cysteine + C15811 <=> L-Alanine + C15812 (rxn07292; conditional)
  requires: Cysteine desulfurase, mitochondrial precursor (EC 2.8.1.7)
Glycine => 2 H+ + Iminoglycine (rxn07295; conditional)
  requires: Glycine oxidase ThiO (EC 1.4.3.19)
2-[(2R,5Z)-2-Carboxy-4-methylthiazol-5(2H)-ylidene]ethyl phosphate => 2-(2-Carboxy-4-methylthiazol-5-yl)ethyl phosphate (rxn16823; conditional)
2 H+ + 4-Amino-2-methyl-5-diphosphomethylpyrimidine + 2-(2-Carboxy-4-methylthiazol-5-yl)ethyl phosphate => CO2 + PPi + Thiamine phosphate (rxn23042; gapfilling)
ATP + H+ + Thiamine phosphate <=> ADP + TPP (rxn00438; conditional)
  requires: Thiamine-monophosphate kinase (EC 2.7.4.16)
H2O + TPP <=> Phosphate + 2 H+ + Thiamine phosphate (rxn00436; conditional)
ATP + Thiamin <=> ADP + H+ + Thiamine phosphate (rxn01538; conditional)
  requires: Thiamine kinase (EC 2.7.1.89)
O2 + Thiamin <=> H2O2 + Thiamine aldehyde (rxn00026; conditional)
  requires: thiamine oxidase (EC 1.1.3.23)
H2O + O2 + Thiamine aldehyde <=> H2O2 + H+ + Thiamin acetic acid (rxn00052; conditional)
  requires: thiamine oxidase (EC 1.1.3.23)
S-Adenosyl-L-methionine + AIR <=> Formate + L-Methionine + 2 H+ + CO + 4-Amino-5-phosphomethyl-2-methylpyrimidine + 5'-Deoxyadenosine (rxn20643; gapfilling)
O2 + Glycine => H2O2 + Iminoglycine (rxn23045; gapfilling)
ATP + TPP <=> ADP + Thiamin triphosphate (rxn00437; conditional)
  requires: thiamine diphosphokinase (EC 2.7.6.2)
H2O + Thiamin triphosphate <=> Phosphate + TPP + H+ (rxn00439; conditional)
ATP + Thiamin <=> AMP + TPP (rxn00440; conditional)
  requires: Thiamin pyrophosphokinase (EC 2.7.6.2) OR thiamine diphosphokinase (EC 2.7.6.2)
H2O + Thiamin => H+ + Toxopyrimidine + 4-Methyl-5--2-hydroxyethyl-thiazole (rxn01537; conditional)
  requires: Thiaminase II (EC 3.5.99.2) involved in salvage of thiamin pyrimidine moiety
ATP + 4-Methyl-5--2-hydroxyethyl-thiazole <=> ADP + H+ + 4-Methyl-5--2-phosphoethyl-thiazole (rxn03075; conditional)
  requires: Hydroxyethylthiazole kinase (EC 2.7.1.50)
H+ + 4-Methyl-5--2-phosphoethyl-thiazole + 4-Amino-2-methyl-5-diphosphomethylpyrimidine <=> PPi + Thiamine phosphate (rxn02305; conditional)
  requires: Thiamin-phosphate synthase ThiN (EC 2.5.1.3) OR Thiamin-phosphate pyrophosphorylase (EC 2.5.1.3) OR thiamine-phosphate diphosphorylase (EC 2.5.1.3)
H2O + Thiamine phosphate => Phosphate + Thiamin (rxn01539; conditional)
Thiamin + Pyridine <=> Heteropyrithiamine + 4-Methyl-5--2-hydroxyethyl-thiazole (rxn02055; conditional)

Name of this pathway: Thiamine metabolism